MIS12 (MIS12, MIND kinetochore complex component, homolog (S. pombe))
Signalling relations curated in SPIKE. Organism: Homo sapiens.

Interacts with: ZWINT (Y2H) [PMID 17145710]